Pathway figure: NAD+ in cancer metabolic reprogramming
Paper: Subcellular compartmentalization of NAD+ and its role in cancer: A sereNADe of metabolic melodies. Yi Zhu, et al. Pharmacol Ther. ;200:27-41. PMC7010080, F2
Possible Homo sapiens genes, matched automatically to the figure's text: SIRT2, G6PD, GSR, IL2, SIRT1, SIRT6, GAPDH, SIRT3

Caption: Overview of NAD+ in cancer metabolic reprogramming. Under normal conditions, glucose is metabolized by glycolysis and generates pyruvate, which is preferentially transported into mitochondria. Pyruvate dehydrogenase (PDH) converts pyruvate to acetyl-CoA, which is further metabolized by tricarboxylic acid (TCA) cycle, concomitantly converting NAD+ to NADH. NADH and FADH2 deliver high energy electrons to the electron transport chain (ETC) complexes (I~V) and power the production of ATP. Cancer cells adapt their metabolism to fulfill their increased demand for energy, biosynthetic intermediates, and to counter aerobic respiration-induced oxidative stress by: (1) increasing glucose uptake, (2) preferentially converting pyruvate to lactate by lactate dehydrogenase (LDH) even under aerobic conditions (Warburg effect) to provide metabolic building blocks, (3) diverting glycolysis to pentose phosphate pathway (PPP), where NADPH is produced to neutralize reactive oxygen species (ROS) and ribose-5-phosphate (ribose-5-P) is produced to support nucleic acid synthesis, (4) promoting fatty acid oxidation to provide acetyl-CoA. GAPDH: glyceraldehyde-3-phosphate dehydrogenase, G6PD: glucose-6-phosphate dehydrogenase, GSR: glutathione-disulfide reductase, GSSG: glutathione disulfide, GSH: glutathione.
